Relations of Homo sapiens ATP13A1 in Comparative Toxicogenomics Database, through Pathway Commons
This database curates links between chemicals and genes. Its gene-to-gene pairs are inferred by rule, often only because both genes are linked to the same chemical, so the cited papers may not show a direct effect.

ATP13A1 has its state changed by CXCL8 [PMID 25435355, 28238931]; HSPA1A [PMID 25435355, 31730894].
ATP13A1 is affected by (+)-catechin [PMID 24763279]; Bisphenol B [PMID 34186270]; FR900359 [PMID 37730182]; N(alpha)-methyl-L-tryptophan [PMID 31054353]; aflatoxin B1 [PMID 30157460]; all-trans-retinoic acid [PMID 33167477]; aristolochic acid A [PMID 33212167]; benzo[a]pyrene [PMID 25435355]; bisphenol A [PMID 30816183, 31601247, 33670352, 34186270, 34947998]; caffeine [PMID 35688186]; cisplatin [PMID 27594783]; crocidolite asbestos [PMID 29523930]; dicrotophos [PMID 28302478]; doxorubicin [PMID 29803840]; ivermectin [PMID 32959892]; nickel atom [PMID 25583101]; paracetamol [PMID 22230336]; quercetin [PMID 21632981]; ribonucleotide; temozolomide [PMID 31758290]; valproic acid [PMID 23179753, 28001369, 29154799].